iAF1260: Intracellular demand
Organism: Escherichia coli str. K-12 substr. MG1655
5 reactions.

Boundary reactions, cytosol, leaves the system: 4-Hydroxy-benzyl alcohol; 5'-deoxyribose; Aminoacetaldehyde; 4-hydroxy-5-methyl-3(2H)-furanone; Oxamate.